Candidate Homo sapiens genes, from OCR of the figure and alias matching: TH, CDA, PPARA, NTS, MAX

Caption: Pathway overlap networks. Pathways identified via over-representation analysis (nodes) connected by shared genes with SNPs (edges). Upper panel gives total number of SNPs per pathway and likelihood of annotation (p-value). Lower panel shows pathways most affected by deleterious SNPs.
Paper: Genetic Predisposition for Immune System, Hormone, and Metabolic Dysfunction in Myalgic Encephalomyelitis/Chronic Fatigue Syndrome: A Pilot Study. Melanie Perez, et al. Front Pediatr. 2019;7:206. PMC6542994, F1
Pathway figure: Genetic Predisposition for Immune System, Hormone, and Metabolic Dysfunction in Myalgic Encephalomyelitis/Chronic Fatigue Syndrome
